HNF4G protein (gene HNF4G, UniProt A7E311, BMDBP02495)

Organism: Bos taurus
Type: enzyme
General function: Involved in sequence-specific DNA binding

Associated metabolites:
Zinc